Type: peptide

Targets:
- GAL1 receptor [GALR1] (agonist; pIC50 7.5; human; PMID 15944009)
- GAL2 receptor [GALR2] (agonist; pIC50 7.8; human; PMID 15944009)

Ligand: GALP(3-32) (human)